Equation: D-glycero-alpha-D-manno-heptose 7-phosphate + ATP = D-glycero-alpha-D-manno-heptose 1,7-bisphosphate + ADP + H(+)
Left side:
- D-glycero-alpha-D-manno-heptose 7-phosphate [D-glycero-α-D-manno-heptose 7-phosphate(2−)]: CHEBI:60203; formula C7H13O10P, charge -2; SMILES O=P([O-])([O-])OC[C@@H](O)[C@H]1O[C@H](O)[C@@H](O)[C@@H](O)[C@@H]1O
- ATP [ATP(4−)]: CHEBI:30616; formula C10H12N5O13P3, charge -4; SMILES Nc1ncnc2c1ncn2[C@@H]1O[C@H](COP(=O)([O-])OP(=O)([O-])OP(=O)([O-])[O-])[C@@H](O)[C@H]1O
Right side:
- D-glycero-alpha-D-manno-heptose 1,7-bisphosphate [D-glycero-α-D-manno-heptose 1,7-bisphosphate(4−)]: CHEBI:60207; formula C7H12O13P2, charge -4; SMILES O=P([O-])([O-])OC[C@@H](O)[C@H]1O[C@H](OP(=O)([O-])[O-])[C@@H](O)[C@@H](O)[C@@H]1O
- ADP [ADP(3−)]: CHEBI:456216; formula C10H12N5O10P2, charge -3; SMILES Nc1ncnc2c1ncn2[C@@H]1O[C@H](COP(=O)([O-])OP(=O)([O-])[O-])[C@@H](O)[C@H]1O
- H(+) [hydron]: CHEBI:15378; formula H, charge 1; SMILES [H+]
Reaction SMILES (left to right): [H][C@]1([C@H](O)COP(=O)([O-])[O-])O[C@H](O)[C@@H](O)[C@@H](O)[C@@H]1O.NC1=NC=NC2=C1N=CN2[C@@H]1O[C@H](COP(=O)([O-])OP(=O)([O-])OP(=O)([O-])[O-])[C@@H](O)[C@H]1O>>[H][C@]1([C@H](O)COP(=O)([O-])[O-])O[C@H](OP(=O)([O-])[O-])[C@@H](O)[C@@H](O)[C@@H]1O.NC1=NC=NC2=C1N=CN2[C@@H]1O[C@H](COP(=O)([O-])OP(=O)([O-])[O-])[C@@H](O)[C@H]1O.[H+]
Status: approved, chemically balanced.

Enzymes curated in Swiss-Prot (3 proteins, 3 organisms):
- Aneurinibacillus thermoaerophilus: hddA (Q9AGY8; experimental; PMID:11279237)
- Campylobacter jejuni subsp. jejuni serotype O:2 (strain ATCC 700819 / NCTC 11168): hddA (Q0P8I9; experimental; PMID:31449400)
- Mycobacterium tuberculosis (strain ATCC 25618 / H37Rv): hddA (O53637; by similarity)

Literature: PMID:12101286, PMID:11279237

Enzyme classification: EC 2.7.1.168, D-glycero-alpha-D-manno-heptose-7-phosphate kinase
Cross-references: MetaCyc RXN-11364; KEGG R09770
Rhea entry RHEA:27570.
